Peptidoglycan recycling in Deinococcus geothermalis (strain DSM 11300 / CIP 105573 / AG-3a)

Class: Cell wall biogenesis

Member: Anhydro-N-acetylmuramic acid kinase, gene anmK (Dgeo_2508), UniProt Q1J3J2, EC 2.7.1.170
  1,6-anhydro-N-acetyl-beta-muramate + ATP + H2O = N-acetyl-D-muramate 6-phosphate + ADP + H(+) [RHEA:24952]
  Evidence for the pathway: by sequence model
